Reaction: cis,trans-Farnesyl diphosphate <-> Diphosphate + alpha-Acoradiene (SABIO-RK)

Coprinopsis cinerea: Acting on phosphates (EC 4.2.3), COP4 (A8NU13). Source: Sesquiterpene synthases Cop4 and Cop6 from Coprinus cinereus: catalytic promiscuity and cyclization of farnesyl pyrophosphate geometric isomers (PMID 20419721).
  cis,trans-Farnesyl diphosphate => alpha-Acoradiene + Diphosphate; cofactor Mg2+; recombinant; pH 8, 30 °C; kcat/Km(cis,trans-Farnesyl diphosphate) 220 M^-1 s^-1, kcat 0.0025 ± 0.0004 s^-1, concentration(Mg2+) 0.01 M, Km(cis,trans-Farnesyl diphosphate) 2e-05 ± 2e-06 M, concentration(unknown compound) 0.2 mg/ml, concentration(cis,trans-Farnesyl diphosphate) 1e-06 to 0.0001 M